A KEGG ortholog group

Pathways:
- Hedgehog signaling pathway - fly (map04341)

Functional classification:
- KEGG Orthology (KO) > Brite Hierarchies > Protein families: metabolism > Peptidases and inhibitors
- KEGG Orthology (KO) > Brite Hierarchies > Protein families: signaling and cellular processes > Glycosaminoglycan binding proteins
- Peptidases and inhibitors > Cysteine peptidases > Family C46: hedgehog family
- Glycosaminoglycan binding proteins > Heparan sulfate / Heparin > Morphogens

Name of this ortholog: hedgehog
KEGG ortholog K06224
Symbol: HH

Genes in model organisms:
- Drosophila melanogaster (fruit fly): hh

Cross-references:
- GO: 0005113

References:
- Tashiro S et al. Structure and expression of hedgehog, a Drosophila segment-polarity gene required for cell-cell communication. Gene 124:183-9 (1993) PMID:8166882
- Lee JD et al. An acylatable residue of Hedgehog is differentially required in Drosophila and mouse limb development. Dev Biol 233:122-36 (2001) doi:10.1006/dbio.2001.0218
